dld (ZFIN:ZDB-GENE-990415-47)
Organism: Danio rerio
Type: Gene Ontology causal activity model

Annotated activities:
- dld has PDZ domain binding [direct assay: PMID 15509766]
- dld acts causally upstream of or within Notch signaling pathway [mutant phenotype: PMID 21654806]
- dld acts causally upstream of or within regulation of hematopoietic stem cell differentiation [mutant phenotype: PMID 25428693]
- dld acts causally upstream of or within digestive tract morphogenesis [mutant phenotype: PMID 15689380]
- dld acts causally upstream of or within somitogenesis [mutant phenotype: PMID 15766754]
- dld acts causally upstream of or within cilium assembly [mutant phenotype: PMID 20876649]
- dld acts causally upstream of or within determination of left/right asymmetry in lateral mesoderm [genetic interaction: PMID 20876649]
- dld acts causally upstream of or within somatic motor neuron differentiation [mutant phenotype: PMID 9007237]
- dld acts causally upstream of or within determination of liver left/right asymmetry [mutant phenotype: PMID 24930722]
- dld acts causally upstream of or within hematopoietic progenitor cell differentiation [genetic interaction: PMID 25230933]
- dld acts causally upstream of or within determination of pancreatic left/right asymmetry [mutant phenotype: PMID 24930722]
- dld acts causally upstream of or within hematopoietic stem cell differentiation [genetic interaction: PMID 21654806]
- dld acts causally upstream of or within determination of left/right symmetry [mutant phenotype: PMID 24930722]
- dld acts causally upstream of or within lateral inhibition [mutant phenotype: PMID 15689380]
- dld acts causally upstream of or within anterior/posterior pattern specification [mutant phenotype: PMID 9007237]
- dld acts causally upstream of or within ventral spinal cord interneuron differentiation [mutant phenotype: PMID 24768892]
- dld acts causally upstream of or within sclerotome development [genetic interaction: PMID 25230933]
- dld has protein binding; input mib1 [physical interaction: PMID 15013799]
Other statements:
- dld (located in cytoplasm) [direct assay: PMID 15013799]
- dld (located in membrane) [direct assay: PMID 17196985]
- dld (located in perinuclear region of cytoplasm) [genetic interaction: PMID 17196985]
- dld (located in plasma membrane) [direct assay: PMID 15013799]